Pathway figure: Integrating Multi-Omics for Uncovering the Architecture of Cross-Talking Pathways in Breast Cancer
Paper: Integrating Multi-Omics for Uncovering the Architecture of Cross-Talking Pathways in Breast Cancer. Li Wang, et al. PLoS One. 2014;9(8):e104282. PMC4138095, F6
Possible Homo sapiens genes, matched automatically to the figure's text: PTCRA, MAPK14, MAPK12, MAPK10, MAK, DHH, MAPK9, SHH, MAPK13, MAPK8, MAPK11, MAPK1, MAFK, MAPK3, IHH

Caption: (A) “Complement and coagulation cascades” and “Pathway in cancer_1”, “Hedgehog signaling pathway” and “Pathway in cancer_2”; (B) “Axon guidance” and “MAPK signaling pathway”. Each ellipse represents a gene in KEGG pathway or ppi network. For a given gene, the ellipse is divided into four parts (from left to right) corresponding to different molecular level with abnormal states (red) in mRNA expression, (green) DNA methylation, (yellow) copy number and blue (somatic mutation), respectively.
